MNXR164131: ent-isokaurene C2/C3-hydroxylase

Reaction: ent-isokaurene (MNXM2822) + 2 a reduced flavin (MNXM728238) + 2 O2 (MNXM735438) = 2 an oxidized flavin (MNXM729100) + ent-isokaurene-2beta,3beta-diol (MNXM746153) + 2 H2O (WATER)
Not balanced or not checked.
Compounds:
- ent-isokaurene (MNXM2822; chebi:50783), C20H32, charge 0, SMILES CC1=C[C@@]23CC[C@@H]4C(C)(C)CCC[C@@]4(C)[C@@H]2CC[C@@H]1C3
- a reduced flavin (MNXM728238; chebi:62787), C12H11N4O2*, charge 0, SMILES [*]N1C2=CC(C)=C(C)C=C2NC2=C1NC(=O)NC2=O
- O2 (MNXM735438; chebi:15379), O2, charge 0, SMILES O=O
- an oxidized flavin (MNXM729100; chebi:60531), C12H8N4O2*, charge -1, SMILES [*]N1C2=CC(C)=C(C)C=C2N=C2C(=O)[N-]C(=O)N=C21
- ent-isokaurene-2beta,3beta-diol (MNXM746153; chebi:140275), C20H32O2, charge 0, SMILES CC1=C[C@@]23CC[C@@H]4C(C)(C)[C@H](O)[C@H](O)C[C@@]4(C)[C@@H]2CC[C@@H]1C3
- H2O (WATER; mnx:WATER), H2O, charge 0, SMILES [H]O[H]
EC numbers: 1.14.14.76 (ent-isokaurene C2/C3-hydroxylase)

The same reaction in each source database:
- MetaCyc RXN-18939: ent-isokaurene + 2 dioxygen + 2 a reduced [NADPH-hemoprotein reductase] => ent-isokaurene-2beta,3beta-diol + 2 H2O + 2 an oxidized [NADPH-hemoprotein reductase]
